Reaction: Chondroitin sulfate B (IdoA2S-GalNAc4S), precursor 4 (MNXM10939) = Chondroitin sulfate A (GalNAc4S-GlcA) and B (IdoA2S-GalNAc4S), precursor 3 (MNXM147449)
Not balanced or not checked.
Compounds:
- Chondroitin sulfate B (IdoA2S-GalNAc4S), precursor 4 (MNXM10939; biggM:cs_b_pre4)
- Chondroitin sulfate A (GalNAc4S-GlcA) and B (IdoA2S-GalNAc4S), precursor 3 (MNXM147449; biggM:cs_a_b_pre3)

The same reaction in each source database:
- BiGG: Chondroitin sulfate B (IdoA2S-GalNAc4S), precursor 4 = Chondroitin sulfate A (GalNAc4S-GlcA) and B (IdoA2S-GalNAc4S), precursor 3

Names: Chondroitin-glucuronate 5-epimerase

Source identifiers: BiGG GLCAE1g
MetaNetX MNXR100164
